AW551984 (MGI:MGI:2143322)
GO-CAM causal activity model. Organism: Mus musculus.

Annotated activities:
- AW551984 acts causally upstream of or within cardiac muscle cell fate commitment [genetic interaction: PMID 21554246]
- AW551984 has no recorded molecular function [no data found: GO_REF:0000015]
- AW551984 acts causally upstream of or within cardiac muscle cell differentiation [mutant phenotype: PMID 21554246]